Obesity and dementia
Obesity and dementia. Ilse AC Arnoldussen, et al. Eur Neuropsychopharmacol. ;24(12):1982-1999. PMC4169761, F1

Leptin binding to LepRb activates the LepRb-associated JAK-2 tyrosine kinase (green arrows), leading to the autophosphorylation of tyrosine residues on JAK-2 and the phosphorylation of Tyr985 and Tyr1138 on the intracellular tail of LepRb (green arrows). Tyr985 and Tyr1138 are directly autophosphorylated after activation of LepRb, and phosphorylated Tyr1138 mediates the activation of the transcription factor STAT-3, and phosphorylated Tyr985 binds to SHP-2. Among other targets, STAT-3 induces the transcription of SOCS-3 during LepRb signalling in the nucleus (blue arrow). SOCS-3 is produced and released from the nucleus (grey arrow). The binding of phosphorylated Tyr985 to SHP-2 provides an important site of inhibition for SOCS-3 (red arrow). Furthermore, SOCS-3 inhibits STAT-3 and via binding to the LepRb-JAK-2 complex it attenuates LepRb-mediated signalling, and thereby LepRb-mediated signalling via the JAK-2/STAT-3 pathway. At high levels of circulating leptin as observed in obesity, LepRbs are highly activated and subsequently tyrosine residues are intensely phosphorylated. In case of LepRb this will lead to increased ‘leptin signalling’ via the JAK-2/STAT-3 pathway, while phosphorylation of the tyrosine residues will lead to increased expression of SOCS-3 which inhibits LepRb-mediated signalling. This inhibition could attenuate most of the expected increase in LepRb signalling, and explain leptin resistance in obesity. ()Abbreviations: LepRb: Leptin receptor Rb; JAK-2: janus kinase 2; Tyr985/Tyr1138: tyrosine residues 985 and 1138; STAT-3: signal transducer and activator of transcription 3; P: phosphorylation; SHP-2: tyrosine-protein phosphatase non-receptor type 11; SOCS-3: suppressor of cytokine signaling 3; +: stimulation; -: inhibition

Automatic matches of the figure's words to Mus musculus gene names (unchecked): Jak2, Socs3, Stat3
